Compound: Pumiloside
KEGG compound C16723

Properties
* Formula: C26H28N2O9
* Exact mass: 512.1795
* Mol weight: 512.51

Reactions
* Strictosamide <=> Pumiloside (R08488)
* Pumiloside <=> Deoxypumiloside (R08489)

Pathways
* Biosynthesis of various alkaloids (map00996)
* Biosynthesis of alkaloids derived from shikimate pathway (map01063)

Cross-references
* PubChem: 96023247
* ChEBI: 80683
* KNApSAcK: C00031110
* NIKKAJI: J705.746F
